Reaction: L-leucine (MNXM1106761) [side 1] + L-glutamine (MNXM37) [side 2] = L-leucine (MNXM1106761) [side 2] + L-glutamine (MNXM37) [side 1]
Mass and charge balanced. Transport between compartments.
Compounds:
- L-leucine (MNXM1106761; chebi:57427), C6H13NO2, charge 0, SMILES CC(C)C[C@H]([NH3+])C(=O)[O-]
- L-glutamine (MNXM37; chebi:58359), C5H10N2O3, charge 0, SMILES NC(=O)CC[C@H]([NH3+])C(=O)[O-]

The same reaction in each source database:
- BiGG: L-Glutamine [cytosol] + L-Leucine [extracellular] = L-Leucine [cytosol] + L-Glutamine [extracellular]
- VMH: L-glutamine [extracellular] + L-leucine [cytosol] => L-glutamine [cytosol] + L-leucine [extracellular]

Names: Amino Acid-Polyamine-Organocation (APC)
EC numbers: 2.A.3.8.1
Source identifiers: BiGG r1578, VMH r1578
MetaNetX MNXR105533
